Pathway: fatty acid biosynthesis
Organism: Brucella ovis (strain ATCC 25840 / 63/290 / NCTC 10512)

Class: Lipid metabolism

Member: Acyl carrier protein, gene acpP (BOV_0464), UniProt A5VP30
  Location: Cytoplasm
  Function: Carrier of the growing fatty acid chain in fatty acid biosynthesis.
  Evidence for the pathway: by sequence model
Member: 3-hydroxydecanoyl-[acyl-carrier-protein] dehydratase, gene fabA (BOV_2085), UniProt A5VTB9, EC 4.2.1.59, 5.3.3.14
  a (3R)-hydroxyacyl-[ACP] = a (2E)-enoyl-[ACP] + H2O [RHEA:13097]
  (3R)-hydroxydecanoyl-[ACP] = (2E)-decenoyl-[ACP] + H2O [RHEA:41860]
  (2E)-decenoyl-[ACP] = (3Z)-decenoyl-[ACP] [RHEA:23568]
  Location: Cytoplasm
  Function: Necessary for the introduction of cis unsaturation into fatty acids. Catalyzes the dehydration of (3R)-3-hydroxydecanoyl-ACP to E-(2)-decenoyl-ACP and then its isomerization to Z-(3)-decenoyl-ACP. Can catalyze the dehydratase reaction for beta-hydroxyacyl-ACPs with saturated chain lengths up to 16:0, being most active on intermediate chain length.
  Evidence for the pathway: by sequence model
Member: Beta-ketoacyl-[acyl-carrier-protein] synthase III, gene fabH (BOV_0769), UniProt A5VPV8, EC 2.3.1.180
  malonyl-[ACP] + acetyl-CoA + H(+) = 3-oxobutanoyl-[ACP] + CO2 + CoA [RHEA:12080]
  Location: Cytoplasm
  Function: Catalyzes the condensation reaction of fatty acid synthesis by the addition to an acyl acceptor of two carbons from malonyl-ACP. Catalyzes the first condensation reaction which initiates fatty acid synthesis and may therefore play a role in governing the total rate of fatty acid production. Possesses both acetoacetyl-ACP synthase and acetyl transacylase activities. Its substrate specificity determines the biosynthesis of branched-chain and/or straight-chain of fatty acids.
  Evidence for the pathway: by sequence model
